Peptidoglycan biosynthesis in Chlamydia felis (strain Fe/C-56) (Chlamydophila felis)

Class: Cell wall biogenesis

Member: Phospho-N-acetylmuramoyl-pentapeptide-transferase, gene mraY (CF0148), UniProt Q255W8, EC 2.7.8.13
  UDP-N-acetyl-alpha-D-muramoyl-L-alanyl-gamma-D-glutamyl-meso-2,6-diaminopimeloyl-D-alanyl-D-alanine + di-trans,octa-cis-undecaprenyl phosphate = di-trans,octa-cis-undecaprenyl diphospho-N-acetyl-alpha-D-muramoyl-L-alanyl-D-glutamyl-meso-2,6-diaminopimeloyl-D-alanyl-D-alanine + UMP [RHEA:28386]
  Cofactors: Mg(2+)
  Location: Cell inner membrane; Multi-pass membrane protein
  Function: Catalyzes the initial step of the lipid cycle reactions in the biosynthesis of the cell wall peptidoglycan: transfers peptidoglycan precursor phospho-MurNAc-pentapeptide from UDP-MurNAc-pentapeptide onto the lipid carrier undecaprenyl phosphate, yielding undecaprenyl-pyrophosphoryl-MurNAc-pentapeptide, known as lipid I.
  Evidence for the pathway: by sequence model
Member: UDP-N-acetylenolpyruvoylglucosamine reductase, gene murB (CF0241), UniProt Q255M5, EC 1.3.1.98
  UDP-N-acetyl-alpha-D-muramate + NADP(+) = UDP-N-acetyl-3-O-(1-carboxyvinyl)-alpha-D-glucosamine + NADPH + H(+) [RHEA:12248]
  Cofactors: FAD
  Location: Cytoplasm
  Evidence for the pathway: by sequence model
Member: UDP-N-acetylmuramoylalanine--D-glutamate ligase, gene murD (CF0149), UniProt Q255W7, EC 6.3.2.9
  UDP-N-acetyl-alpha-D-muramoyl-L-alanine + D-glutamate + ATP = UDP-N-acetyl-alpha-D-muramoyl-L-alanyl-D-glutamate + ADP + phosphate + H(+) [RHEA:16429]
  Location: Cytoplasm
  Function: Cell wall formation. Catalyzes the addition of glutamate to the nucleotide precursor UDP-N-acetylmuramoyl-L-alanine (UMA).
  Evidence for the pathway: by sequence model
Member: UDP-N-acetylmuramoyl-L-alanyl-D-glutamate--2,6-diaminopimelate ligase, gene murE (CF0632), UniProt Q253Y4, EC 6.3.2.13
  UDP-N-acetyl-alpha-D-muramoyl-L-alanyl-D-glutamate + meso-2,6-diaminopimelate + ATP = UDP-N-acetyl-alpha-D-muramoyl-L-alanyl-gamma-D-glutamyl-meso-2,6-diaminopimelate + ADP + phosphate + H(+) [RHEA:23676]
  Cofactors: Mg(2+)
  Location: Cytoplasm
  Function: Catalyzes the addition of meso-diaminopimelic acid to the nucleotide precursor UDP-N-acetylmuramoyl-L-alanyl-D-glutamate (UMAG) in the biosynthesis of bacterial cell-wall peptidoglycan.
  Evidence for the pathway: by sequence model
Member: UDP-N-acetylglucosamine--N-acetylmuramyl-(pentapeptide) pyrophosphoryl-undecaprenol N-acetylglucosamine transferase, gene murG (CF0152), UniProt Q255W4, EC 2.4.1.227
  di-trans,octa-cis-undecaprenyl diphospho-N-acetyl-alpha-D-muramoyl-L-alanyl-D-glutamyl-meso-2,6-diaminopimeloyl-D-alanyl-D-alanine + UDP-N-acetyl-alpha-D-glucosamine = di-trans,octa-cis-undecaprenyl diphospho-[N-acetyl-alpha-D-glucosaminyl-(1->4)]-N-acetyl-alpha-D-muramoyl-L-alanyl-D-glutamyl-meso-2,6-diaminopimeloyl-D-alanyl-D-alanine + UDP + H(+) [RHEA:31227]
  Location: Cell inner membrane; Peripheral membrane protein; Cytoplasmic side
  Function: Cell wall formation. Catalyzes the transfer of a GlcNAc subunit on undecaprenyl-pyrophosphoryl-MurNAc-pentapeptide (lipid intermediate I) to form undecaprenyl-pyrophosphoryl-MurNAc-(pentapeptide)GlcNAc (lipid intermediate II).
  Evidence for the pathway: by sequence model
